PRDM11 (Homo sapiens): relations recorded in Comparative Toxicogenomics Database
Pathway Commons computed the links between genes from records about chemicals. Many just mean that two genes share a chemical or a treatment in the cited papers.

PRDM11 has its expression controlled by INS [PMID 28628672].
PRDM11 is affected by 3-isobutyl-1-methyl-7H-xanthine [PMID 28628672]; Aflatoxin B2 alpha [PMID 30157460]; CGP 52608 [PMID 28238834]; N(alpha)-methyl-L-tryptophan [PMID 31054353]; all-trans-retinoic acid [PMID 23724009]; benzo[a]pyrene [PMID 26238291, 27901495, 30157460]; benzo[e]pyrene [PMID 30157460]; bisphenol A [PMID 28628672, 31601247]; bisphenol F [PMID 28628672]; cisplatin [PMID 27392435]; cylindrospermopsin [PMID 24921660]; dexamethasone [PMID 28628672]; dicrotophos [PMID 28302478]; doxorubicin [PMID 29803840]; indometacin [PMID 28628672]; iron dichloride [PMID 35984750]; lead(0) [PMID 28903495]; methapyrilene [PMID 30157460]; methylmercury chloride [PMID 28001369]; urethane [PMID 28818685]; valproic acid [PMID 26272509, 28001369, 29154799, 29427782].
PRDM11 is in a complex with RORA.